INHBA+INHBB
Organism: Homo sapiens

Receptors in cell-cell communication lists:
- ACVR1B+ACVR2A: listed by CellChatDB (via LIANA), CellChatDB v2, CellPhoneDB (via LIANA), CellPhoneDB v5, ICELLNET (via LIANA), ICELLNET v2, LIANA consensus, OmniPath ligrecextra; ACTIVIN signalling; secreted signaling; Signaling by Inhibin/Activin; ligand-receptor; Cytokine: TGF; PMID 2457849, 22991378, 22710174, 8622651, 8721982
- ACVR1B+ACVR2B: listed by CellChatDB (via LIANA), CellChatDB v2, CellPhoneDB (via LIANA), CellPhoneDB v5, ICELLNET (via LIANA), ICELLNET v2, LIANA consensus, OmniPath ligrecextra; ACTIVIN signalling; secreted signaling; Signaling by Inhibin/Activin; ligand-receptor; Cytokine: TGF; PMID 2457849, 22991378, 22710174, 8622651, 8721982
- ACVR1C+ACVR2A: listed by CellChatDB (via LIANA), CellChatDB v2, CellPhoneDB (via LIANA), CellPhoneDB v5, ICELLNET (via LIANA), ICELLNET v2, LIANA consensus, OmniPath ligrecextra; ACTIVIN signalling; secreted signaling; Signaling by Inhibin/Activin; ligand-receptor; Cytokine: TGF; PMID 2457849, 22991378, 22710174, 8622651, 8721982
- ACVR1C+ACVR2B: listed by CellChatDB (via LIANA), CellChatDB v2, CellPhoneDB (via LIANA), CellPhoneDB v5, ICELLNET (via LIANA), ICELLNET v2, LIANA consensus, OmniPath ligrecextra; ACTIVIN signalling; secreted signaling; Signaling by Inhibin/Activin; ligand-receptor; Cytokine: TGF; PMID 2457849, 22991378, 22710174, 8622651, 8721982
- ACVR1+ACVR2A: listed by CellPhoneDB (via LIANA), CellPhoneDB v5, LIANA consensus, OmniPath ligrecextra; Signaling by Inhibin/Activin; ligand-receptor; PMID 22710174
- ACVR1+ACVR2B: listed by CellPhoneDB (via LIANA), CellPhoneDB v5, LIANA consensus, OmniPath ligrecextra; Signaling by Inhibin/Activin; ligand-receptor; PMID 22710174